Possible Homo sapiens genes, matched automatically to the figure's text: CIT, MAL, PSC

Caption: (A) After harvesting strains at the exponential phase in 0.2× LB medium, transcriptome analyses of Embden–Meyerhof–Parnas (EMP), the TCA cycle, and l-Pro relative biosynthesis or the metabolism pathway in PM-14 were compared with those of the wild type (WT), with red and blue circles representing positive (up-regulated genes) and negative (down-regulated genes) values, respectively, calculated in reads per kilobase of transcript per million mapped reads of PM-14/wild type (in log2). (B) qRT-PCR verification of key genes in the l-Pro biosynthesis pathway of both PM-14 and LK-18, followed by a conceptual map of l-Pro overproduction. G6P, 6-phosphoglucose; F6P, 6-phosphofructose; FBP, 1,6-bisphosphofructose; GAP, 3-phosphoglyceraldehyde; GBP, 1,3-diphosphoglycerate; 3GP, 3-phosphoglycerate; 2PG, 2-phosphoglycerate; PEP, phosphoenolpyruvate; PYR, pyruvate; AcCoA, acetyl-CoA; OAA, oxaloacetate; CIT, citrate; IsoCit, Isocitrate; AKG, α-ketoglutarate; SucCoA, succinyl-CoA; Succ, succinate; Fum, fumarate; Mal, malate; Glu, l-glutamate; Pro, proline; P5C, l-Δ1-pyrrolidine-5-carboxylate.
Paper: Significantly enhancing production of trans-4-hydroxy-l-proline by integrated system engineering in Escherichia coli. Mengfei Long, et al. Sci Adv. 2020 May;6(21):eaba2383. PMC7244267, F4
Pathway figure: Significantly enhancing production of trans-4-hydroxy-l-proline by integrated system engineering in Escherichia coli
